Branched-chain-amino-acid aminotransferase 3, chloroplastic (BCAT3, UniProt Q9M401)

Organism: Arabidopsis thaliana
EC: 2.6.1.42; 2.6.1.88

Reactions catalysed
L-Leucine + Oxoglutaric acid => L-Glutamic acid + Ketoleucine
L-Valine + Oxoglutaric acid => L-Glutamic acid + α-Ketoisovaleric acid
5-(methylsulfanyl)-2-oxopentanoate + a proteinogenic amino acid <=> L-homomethionine + a 2-oxo carboxylate

Function
Converts 2-oxo acids to branched-chain amino acids. Acts on leucine, isoleucine and valine. Also involved in methionine chain elongation cycle of aliphatic glucosinolate formation. Catalyzes the conversion of 5-methylthiopentyl-2-oxo and 6-methylthiohexyl-2-oxo acids to their respective Met derivatives, homomethionine and dihomo-methionine, respectively